Equation: succinate + NAD(+) = fumarate + NADH + H(+)
Left side:
- succinate [succinate(2−)]: CHEBI:30031; formula C4H4O4, charge -2; SMILES O=C([O-])CCC(=O)[O-]
- NAD(+) [NAD(1−)]: CHEBI:57540; formula C21H26N7O14P2, charge -1; SMILES NC(=O)c1ccc[n+]([C@@H]2O[C@H](COP(=O)([O-])OP(=O)([O-])OC[C@H]3O[C@@H](n4cnc5c(N)ncnc54)[C@H](O)[C@@H]3O)[C@@H](O)[C@H]2O)c1
Right side:
- fumarate [fumarate(2−)]: CHEBI:29806; formula C4H2O4, charge -2; SMILES O=C([O-])/C=C/C(=O)[O-]
- NADH [NADH(2−)]: CHEBI:57945; formula C21H27N7O14P2, charge -2; SMILES NC(=O)C1=CN([C@@H]2O[C@H](COP(=O)([O-])OP(=O)([O-])OC[C@H]3O[C@@H](n4cnc5c(N)ncnc54)[C@H](O)[C@@H]3O)[C@@H](O)[C@H]2O)C=CC1
- H(+) [hydron]: CHEBI:15378; formula H, charge 1; SMILES [H+]
Reaction SMILES (left to right): O=C([O-])CCC(=O)[O-].NC(=O)C1=CC=C[N+]([C@@H]2O[C@H](COP(=O)([O-])OP(=O)([O-])OC[C@H]3O[C@@H](N4C=NC5=C4N=CN=C5N)[C@H](O)[C@@H]3O)[C@@H](O)[C@H]2O)=C1>>O=C([O-])/C=C/C(=O)[O-].NC(=O)C1=CN([C@@H]2O[C@H](COP(=O)([O-])OP(=O)([O-])OC[C@H]3O[C@@H](N4C=NC5=C4N=CN=C5N)[C@H](O)[C@@H]3O)[C@@H](O)[C@H]2O)C=CC1.[H+]
Status: approved, chemically balanced.
Specific form of: succinate + A = fumarate + AH2 (RHEA:16357)

Enzymes curated in Swiss-Prot (4 proteins, 3 organisms):
- Klebsiella variicola (strain 342) (Klebsiella pneumoniae): KPK_2907 (B5XRB0; physiological direction right-to-left; experimental; PMID:33107907)
- Saccharomyces cerevisiae (strain ATCC 204508 / S288c) (Baker's yeast): OSM1 (P21375; experimental; PMID:9587404); FRD1 (P32614; experimental)
- Schizosaccharomyces pombe (strain 972 / ATCC 24843) (Fission yeast): osm1 (O13755)

Literature: PMID:9587404

Enzyme classification: EC 1.3.1.6, fumarate reductase (NADH)
Gene Ontology function: GO:0016156 fumarate reductase (NADH) activity
Cross-references: MetaCyc FUMARATE-REDUCTASE-NADH-RXN; KEGG R00402
Comment: "Purification and properties of fumarate reductase from baker's yeast." Muratsubaki H., Katsume T. Agric. Biol. Chem. 40:2902-2917(1982)
Rhea entry RHEA:18281.
